TIMM9 (Homo sapiens): relations recorded in Comparative Toxicogenomics Database
Pathway Commons computed the links between genes from records about chemicals. Many just mean that two genes share a chemical or a treatment in the cited papers.

TIMM9 has its expression controlled by INS [PMID 28628672].
TIMM9 is affected by 2-methylcholine [PMID 21179406]; 3-isobutyl-1-methyl-7H-xanthine [PMID 28628672]; Resveratrol [PMID 23557933]; Selenium [PMID 19244175]; all-trans-retinoic acid [PMID 33167477]; aristolochic acid A [PMID 33212167]; beauvericin [PMID 32407736]; benzo[a]pyrene [PMID 27901495]; benzo[a]pyrene diol epoxide I [PMID 19150397, 20382639]; bisphenol A [PMID 30903817, 37567409]; bisphenol F [PMID 28628672]; cannabidiol [PMID 27714895]; copper(II) sulfate [PMID 19549813]; cyclosporin A [PMID 20106945, 25562108, 27989131]; dexamethasone [PMID 28628672]; disodium selenite [PMID 18175754]; doxorubicin [PMID 29803840]; enniatin [PMID 32407736]; indometacin [PMID 28628672]; ivermectin [PMID 32959892]; menadione [PMID 20044591]; paracetamol [PMID 25704631]; perfluorononanoic acid [PMID 32588087]; perfluorooctanoic acid [PMID 26879310]; potassium dichromate [PMID 23718831].
TIMM9 is affected by sunitinib [PMID 31533062]; tert-butyl hydroperoxide [PMID 15336504]; thapsigargin [PMID 22378314]; tunicamycin [PMID 22378314, 29453283]; valproic acid [PMID 29154799].